C1y-C2x:N1a-*:C1y+C1y-C1y+C2y; C1y-C2y:*-*:C1y+C5x+O1a-C2x+C5x+O1a
KEGG reaction class RC03436 (atom-type changes at the reaction centre, the different atoms and the matched atoms)

Substrate-product pairs
* NDP-2,6-dideoxy-D-glycero-hex-2-enos-4-ulose / NDP-2-amino-4-oxo-2,6-dideoxy-D-galactose

Reactions
* NDP-2,6-dideoxy-D-glycero-hex-2-enos-4-ulose <=> NDP-2-amino-4-oxo-2,6-dideoxy-D-galactose (R11432)
